Organism: Homo sapiens
Location: Nucleus; Cytoplasm
General function: Involved in sequence-specific DNA binding transcription factor activity
Specific function: Plays a role in the inducible expression of cytokine genes in T-cells, especially in the induction of the IL-2 and IL- 4. Transcriptionally repressed by estrogen receptors; this inhibition is further enhanced by estrogen. Increases the transcriptional activity of PPARG and has a direct role in adipocyte differentiation. May play an important role in myotube differentiation. May play a critical role in cardiac development and hypertrophy. May play a role in deafferentation-induced apoptosis of sensory neurons
Domains: TIG (PF01833), RHD (PF00554)

Associated metabolites
Calcium

Gene Ontology
Component: intracellular membrane-bounded organelle; nucleus; membrane-bounded organelle; organelle
Function: sequence-specific dna binding transcription factor activity
Process: regulation of transcription, dna-dependent; regulation of transcription; regulation of gene expression; regulation of macromolecule metabolic process; regulation of metabolic process; regulation of biological process; biological regulation

References
PMID 14702039, PMID 15489334, PMID 17081983, PMID 11514544, PMID 18220336, PMID 17875713, PMID 17213202, PMID 10089876, PMID 7749981, PMID 18675896, PMID 11997522, PMID 18668201, PMID 19026640, PMID 18347059, PMID 18691762

Protein: Nuclear factor of activated T-cells, cytoplasmic 4 (gene NFATC4, UniProt Q14934, HMDBP07841, locus 14q11.2); also called NF-AT3, NF-ATc4, NFATc4, T-cell transcription factor NFAT3